Translation in Escherichia coli HS
Subsystem of iEcHS_1320, a genome-scale metabolic model of Escherichia coli HS. It holds 1 reaction and 1 gene.

- 2 H+ + Alpha-D-Ribose 5-phosphate + Uracil -> H2O + Pseudouridine 5 phosphate C9H11N2O9P in the cytosol. Pseudouridylate synthase, encoded by rluD. MetaNetX MNXR103310.